dihydrocarveol dehydrogenase
Rhea reaction RHEA:32419

Enzyme classification: EC 1.1.1.296, dihydrocarveol dehydrogenase
Equation: (1S,2R,4R)-neoisodihydrocarveol + NAD(+) = (1S,4R)-isodihydrocarvone + NADH + H(+)
Left side:
- (1S,2R,4R)-neoisodihydrocarveol [(+)-neoisodihydrocarveol]: CHEBI:50232; formula C10H18O, charge 0; SMILES C=C(C)[C@@H]1CC[C@H](C)[C@H](O)C1
- NAD(+) [NAD(1−)]: CHEBI:57540; formula C21H26N7O14P2, charge -1; SMILES NC(=O)c1ccc[n+]([C@@H]2O[C@H](COP(=O)([O-])OP(=O)([O-])OC[C@H]3O[C@@H](n4cnc5c(N)ncnc54)[C@H](O)[C@@H]3O)[C@@H](O)[C@H]2O)c1
Right side:
- (1S,4R)-isodihydrocarvone [(+)-isodihydrocarvone]: CHEBI:166; formula C10H16O, charge 0; SMILES C=C(C)[C@@H]1CC[C@H](C)C(=O)C1
- NADH [NADH(2−)]: CHEBI:57945; formula C21H27N7O14P2, charge -2; SMILES NC(=O)C1=CN([C@@H]2O[C@H](COP(=O)([O-])OP(=O)([O-])OC[C@H]3O[C@@H](n4cnc5c(N)ncnc54)[C@H](O)[C@@H]3O)[C@@H](O)[C@H]2O)C=CC1
- H(+) [hydron]: CHEBI:15378; formula H, charge 1; SMILES [H+]
Reaction SMILES (left to right): C=C(C)[C@@H]1CC[C@H](C)[C@H](O)C1.NC(=O)C1=CC=C[N+]([C@@H]2O[C@H](COP(=O)([O-])OP(=O)([O-])OC[C@H]3O[C@@H](N4C=NC5=C4N=CN=C5N)[C@H](O)[C@@H]3O)[C@@H](O)[C@H]2O)=C1>>C=C(C)[C@@H]1CC[C@H](C)C(=O)C1.NC(=O)C1=CN([C@@H]2O[C@H](COP(=O)([O-])OP(=O)([O-])OC[C@H]3O[C@@H](N4C=NC5=C4N=CN=C5N)[C@H](O)[C@@H]3O)[C@@H](O)[C@H]2O)C=CC1.[H+]
Status: approved, chemically balanced.
Cross-references: MetaCyc RXN-9434
Specific form of: dihydrocarveol + NAD(+) = dihydrocarvone + NADH + H(+) (RHEA:32387)

Literature: PMID:10832640
